CYP11A1 (Homo sapiens): relations recorded in KEGG
Pathway Commons derived these pairs by rule from the database's reactions. Any PMIDs belong to those reactions, and may not test the pair.

CYP11A1 catalyses a step that follows the step catalysed by LIPA; SOAT1.